Pathway figure: Orthophosphate increases the efficiency of slow muscle-myosin isoform in the presence of omecamtiv mecarbil
Paper: Orthophosphate increases the efficiency of slow muscle-myosin isoform in the presence of omecamtiv mecarbil. Serena Governali, et al. Nat Commun. 2020;11:3405. PMC7341760, F6

Caption: The green-highlighted part is the original model; the pink-highlighted part is the branched pathway promoted by OM. Myosin catalytic domain is green for the motors without OM (M) and magenta and brown for the OM-bound motors (MOM) before and after the isomerization step (step 11), respectively. The working stroke in the attached head is indicated by the tilting of the light chain domain (the lever arm, blue) towards the Z-line. The system of linear differential equation for the calculation of state transitions is reported in Supplementary Note .
